Pathway figure: DEGs in p53 signaling pathway Up-regulated and down-regulated genes are color-coded in red and green, respectively
Paper: An RNA-seq-based Gene Expression Profiling of Radiation-induced Tumorigenic Mammary Epithelial Cells. Lina Ma, et al. Genomics Proteomics Bioinformatics. 2012 Dec;10(6):326-335. PMC5054714, SF1
Automatic matches of the figure's words to Homo sapiens gene names (unchecked): UST, CARD16, BAD, SIL1, PTEN, TP53, ATR, CHEK2, CDK2

Caption: DEGs in p53 signaling pathway Up-regulated and down-regulated genes are color-coded in red and green, respectively. Color intensity represents the level of gene expression. “+p” means phosphorylation.
